Fumarate inhibits PTEN to promote tumorigenesis and therapeutic resistance of type2 papillary renal cell carcinoma.
Source: Biofactoid, through Pathway Commons. Organism: Homo sapiens.
These relations were computed from reaction records, so a cited paper may support only one of the underlying steps.

Relations between its molecules:
fumarate(2-) affects PTEN.
N-acetyl-L-thialysine is consumed under control of PTEN.
fumarate(2-) is consumed under control of FH [PMID 409634, 8200987, 16774737, 17111171, 17111172, 30761759 and 2 more].

Genes (2): FH, PTEN
Small molecules (2): N-acetyl-L-thialysine; fumarate(2-)